PathWhiz reactions with no enzyme recorded

5-(3',4'-Dihydroxyphenyl)-γ-valerolactone => 5-(3',4'-Dihydroxyphenyl)-γ-valerolactone-4'-O-glucuronide
5-(3',4'-Dihydroxyphenyl)-γ-valerolactone => 5'-(3',4'-Dihydroxyphenyl)-γ-valerolactone sulfate
5-[(3-hydroxyphenyl)methyl]oxolan-2-one => 5-(Hydroxyphenyl)-γ-valerolactone-O-sulphate
4-hydroxy-5-(3,4-dihydroxyphenyl)valeric acid => 4-Hydroxy-5-(3',4'-dihydroxyphenyl)-valeric acid-O-glucuronide
4-hydroxy-5-(3,4-dihydroxyphenyl)valeric acid => 4-hydroxy-5-(3-hydroxyphenyl)valeric acid 4'-O-glucuronide 
4-hydroxy-5-(3,4-dihydroxyphenyl)valeric acid => 3,4-Dihydroxyhydrocinnamic acid
4-Hydroxy-5-(3'-hydroxyphenyl)-valeric acid => 4-Hydroxy-5-(3'-hydroxyphenyl)-valeric acid-3'-O-sulphate
4-hydroxy-5-(3-hydroxyphenyl)valeric acid 4'-O-glucuronide  => 4-hydroxy-5-(3'-methoxyphenyl)valeric acid 4'-O-glucuronide
3,4-Dihydroxyhydrocinnamic acid => 3,4-Dihydroxybenzeneacetic acid
3,4-Dihydroxyhydrocinnamic acid => Dihydrocaffeic acid 3-sulfate
3,4-Dihydroxybenzeneacetic acid => Protocatechuic acid
Protocatechuic acid => 3,4-dihydroxybenzoic acid 3-O-sulfate
Protocatechuic acid => Benzoic acid
Benzoic acid => Hippuric acid
(S)-4-Hydroxy-5-(3,4,5-trihydroxyphenyl)valeric acid => 5-(3,4,5-trihydroxyphenyl)valeric acid
4-hydroxy-5-(3,4-dihydroxyphenyl)valeric acid => 5-(3,4-Dihydroxyphenyl) valeric acid
p-Hydroxyphenylacetic acid => Homovanillic acid
5-(3,4,5-trihydroxyphenyl)valeric acid => p-Hydroxyphenylacetic acid
5-(3,4-Dihydroxyphenyl) valeric acid => 3-(3-hydroxyphenyl)propionic acid
3-(3-Hydroxyphenyl)-3-hydroxypropanoic acid => 4-Hydroxybenzoic acid
3-(3-Hydroxyphenyl)propanoic acid => p-Hydroxyphenylacetic acid
5-(3,4-Dihydroxyphenyl) valeric acid => 3-(3-Hydroxyphenyl)propanoic acid
[Histamine H1 receptor:Gαq:Guanosine diphosphate:Gβγ] => [Histamine:Histamine H1 receptor:Gβγ] + [Guanosine triphosphate:Gαq]
[Histamine H1 receptor:Gαq:Guanosine diphosphate:Gβγ] => [Guanosine triphosphate:Gαq] + [Histamine:Histamine H1 receptor] + Gβγ
B-Carotene => 5281231
Chitin => Chitobiose
Chitin => N-Acetyl-D-glucosamine
N-Acetyl-D-Glucosamine 6-Phosphate <=> N-Acetyl-glucosamine 1-phosphate
Uridine diphosphate-N-acetylglucosamine + Water => N-Acetylmannosamine + Uridine 5'-diphosphate
Glucosamine + Adenosine triphosphate => Glucosamine 6-phosphate + Adenosine diphosphate
N-Acetylmannosamine + Phosphoenolpyruvic acid + Water => N-Acetylneuraminic acid + Phosphate
N-Acetylmannosamine + Adenosine triphosphate => N-Acetyl-D-mannosamine 6-phosphate + Adenosine diphosphate
N-Acetyl-D-mannosamine 6-phosphate + Phosphoenolpyruvic acid + Water <=> N-Acetylneuraminate 9-phosphate + Phosphate
Adenosine triphosphate + L-Aspartic acid + L-Glutamine + Water <=> Adenosine monophosphate + Pyrophosphate + L-Asparagine + L-Glutamic acid
Adenosine triphosphate + L-Glutamic acid + Ammonia => Adenosine diphosphate + Phosphate + L-Glutamine
Adenosine triphosphate + L-Asparagine + tRNA(Asn) <=> Adenosine monophosphate + Pyrophosphate + L-Asparaginyl-tRNA(Asn)
L-Aspartic acid + Water + Oxygen <=> Oxalacetic acid + Ammonia + Hydrogen peroxide
D-Aspartic acid + Water + Oxygen <=> Oxalacetic acid + Ammonia + Hydrogen peroxide
N-Acetyl-L-aspartic acid + Water <=> Acetic acid + L-Aspartic acid
Carbamoyl phosphate + L-Aspartic acid <=> Phosphate + Ureidosuccinic acid
Adenosine triphosphate + Xanthylic acid + Water + L-Glutamine => Adenosine monophosphate + Pyrophosphate + L-Glutamic acid + Guanosine monophosphate
Oxoglutaric acid + Adenosine triphosphate + tRNA(Glu) => L-Glutamyl-tRNA(Glu) + Adenosine monophosphate + Pyrophosphate
L-Glutamic acid + Adenosine triphosphate + L-Cysteine => γ-Glutamylcysteine + Adenosine diphosphate ribose + Phosphate
γ-Glutamylcysteine + Adenosine triphosphate + Glycine => Glutathione + Adenosine diphosphate + Phosphate
γ-Aminobutyric acid + Oxoglutaric acid <=> Succinic acid semialdehyde + L-Glutamic acid
Succinic acid semialdehyde + NAD + Water => Succinic acid + NADH + Hydrogen Ion
Adenosine triphosphate + Hydrogen selenide + Water <=> Adenosine monophosphate + Phosphoroselenoic acid  + Phosphoric acid
Selenocystathionine + Water => Selenocysteine + Ammonia + 2-Ketobutyric acid
L-Serine + Selenohomocysteine => Selenocystathionine + Water
Selenomethionine + Adenosine triphosphate + Water => Se-Adenosylselenomethionine + Phosphoric acid + Pyrophosphate
Adenosine triphosphate + Selenic acid => Adenylylselenate + Pyrophosphate
Adenosine triphosphate + Adenylylselenate => 3-Phosphoadenylylselenate + Adenosine diphosphate
Se-Methylselenocysteine => γ-Glutamyl-Se-methylselenocysteine
Cyanidin => Pyrogallol
Theaflavin 3,3'-digallate => Gallic acid + Theaflavin-3-gallate + Theaflavin-3'-gallate
Theaflavin-3'-gallate + Theaflavin-3-gallate => Theaflavin
Pyrogallol => Benzene-1.2-diol
(-)-Epicatechin 3-O-gallate => Gallic acid + Pyrogallol + (-)-Epigallocatechin
Catechin => 3-(3,4-dihydrophenyl)propanoic acid
Fructose 6-phosphate => D-Ribose 5-phosphate
[Lysophosphatidic acid receptor 1:Gα:Guanosine diphosphate:Gβγ] => [Guanosine triphosphate:Gα] + [Lysophosphatidic acid:Lysophosphatidic acid receptor 1] + Gβγ
[Gα:Guanosine diphosphate:Gβγ:Lysophosphatidic acid receptor 2] => [Lysophosphatidic acid:Lysophosphatidic acid receptor 2] + Gβγ + [Guanosine triphosphate:Gα]
[Gα:Guanosine diphosphate:Gβγ:Lysophosphatidic acid receptor 3] => Gβγ + [Guanosine triphosphate:Gα] + [Lysophosphatidic acid:Lysophosphatidic acid receptor 3]
[Gα:Guanosine diphosphate:Gβγ:Lysophosphatidic acid receptor 4] => Gβγ + [Guanosine triphosphate:Gα] + [Lysophosphatidic acid:Lysophosphatidic acid receptor 4]
[Gα:Guanosine diphosphate:Gβγ:Lysophosphatidic acid receptor 5] => Gβγ + [Guanosine triphosphate:Gα] + [Lysophosphatidic acid:Lysophosphatidic acid receptor 5]
[Gα:Guanosine diphosphate:Gβγ:Lysophosphatidic acid receptor 6] => Gβγ + [Guanosine triphosphate:Gα] + [Lysophosphatidic acid:Lysophosphatidic acid receptor 6]
E2F1-Rb complex => 	 2,5-diamino-6-(ribosylamino)-4(3H)-pyrimidinone 5'-phosphate reductase
 => Hydroxymethylglutaryl-CoA synthase, mitochondrial + NADP-dependent malic enzyme + Cholesterol 7-alpha-monooxygenase + 7-alpha-hydroxycholest-4-en-3-one 12-alpha-hydroxylase + Sterol 26-hydroxylase, mitochondrial + Lipoprotein lipase + Long-chain-fatty-acid--CoA ligase 1 + Peroxisomal bifunctional enzyme + Cytochrome P450 4A11 + Non-specific lipid-transfer protein + Peroxisomal acyl-coenzyme A oxidase 2 + Carnitine O-palmitoyltransferase 2, mitochondrial + Long-chain specific acyl-CoA dehydrogenase, mitochondrial + Medium-chain specific acyl-CoA dehydrogenase, mitochondrial
IP3 => Calcium
PIP2 => Phosphatidylinositol 4,5-bisphosphate 3-kinase
Ras-related protein Ral-A + Transforming protein RhoA => Phospholipase D1
Ras-related C3 botulinum toxin substrate 1 => PI3K
L-citrulline => L-Arginine + Nitric oxide
[ICAD:CAD protein] => ICAD
1-Monolysocardiolipin => 2-Monolysocardiolipin
Guanine nucleotide-binding protein alpha-beta-gamma + Guanosine triphosphate + Guanosine diphosphate + G protein-coupled receptor => Guanosine diphosphate + Guanosine triphosphate + Gαs
Guanine nucleotide-binding protein alpha-beta-gamma + Guanosine diphosphate + Guanosine triphosphate + G protein-coupled receptor => Guanosine triphosphate + Guanosine diphosphate + Gαs + Adenylate Cyclase 
Guanosine triphosphate + Gαs => Phosphate + Guanosine diphosphate + Gαs
Protein kinase A + 4 cAMP <=> 2 Protein kinase A regulatory subunit + 2 Protein kinase A catalytic subunit
Nitric-oxide synthase, endothelial => Nitric oxide
phosphatidylinositol 4,5-bisphosphate => Diacylglycerol + inositol 1,4,5-trisphosphate
a biotinylated [BCCP dimer] + Adenosine triphosphate + Hydrogen carbonate => carboxylated-biotinylated [BCCP dimer] + Hydrogen Ion + Adenosine diphosphate + Phosphate
a biotinylated [BCCP dimer] + Hydrogen Ion + Phosphate + Adenosine diphosphate + Malonyl-CoA <= Water + Acetyl-CoA + Adenosine triphosphate + carboxylated-biotinylated [BCCP dimer]
RELA,NFKB1 Complex => Nuclear factor NF-kappa-B p105 subunit + Transcription factor p65
Complement C3 => Complement C3a + Complement C3b
Complement C4 => Complement C4-B + Complement component 4A 
Complement C5 => Complement C5a + Complement C5b
Complement factor B => C3C5 convertase (1) + Complement factor B-a
Complement C2 => C3C5 convertase (2) + Complement C2-B
Ubiquitin with ATP => Adenosine monophosphate
Ubiquitin-like modifier-activating enzyme 1 with ATP => Adenosine monophosphate
[Ubiquitin-like modifier-activating enzyme 1 (E1):Ubiquitin Complex] => Ubiquitin-like modifier-activating enzyme 1 (E1)